Estradiol Represses the GD3 Synthase Gene ST8SIA1 Expression in Human Breast Cancer Cells by Preventing NFKB Binding to ST8SIA1 Promoter
Estradiol Represses the GD3 Synthase Gene ST8SIA1 Expression in Human Breast Cancer Cells by Preventing NFκB Binding to ST8SIA1 Promoter. Marie Bobowski, et al. PLoS One. 2013;8(4):e62559. PMC3633854, F7

GD3S gene (ST8SIA1) is activated by the canonical NFκB pathway after TNF stimulation. In ER-positive breast cancer cells, GD3S expression is repressed by estradiol (E2)-ERα complex. Repression of NFκB transport to the nucleus could be achieved via the activation of PI3K .

Candidate Homo sapiens genes, from OCR of the figure and alias matching: TNF, CHUK, IKBKB, IKBKG, IKBKE, TBK1, PSMA1, PSMA2, PSMA3, PSMA4, PSMA5, PSMA6, PSMA7, PSMA8, PSMB1, PSMB10, PSMB2, PSMB3, PSMB4, PSMB5, PSMB6, PSMB7, PSMB8, PSMB9, PSMC1, PSMC2, PSMC3, PSMC4, PSMC5, PSMC6, PSMD1, PSMD10, PSMD11, PSMD12, PSMD13, PSMD14, PSMD2, PSMD3, PSMD4, PSMD5, PSMD6, PSMD7, PSMD8, PSMD9, PSME1, PSME2, PSME3, PSMF1, SEM1, USP5, RELA, SYT1, GORASP1, WNK1, CD40, ARHGEF7, ASCC1, H3P40, ESR1, ERAL1, ST8SIA1
